dcaf7 (ZFIN:ZDB-GENE-030131-9511)
GO-CAM causal activity model. Organism: Danio rerio.

Annotated activities:
- dcaf7 acts causally upstream of or within cartilage development [mutant phenotype: PMID 23349862]
- dcaf7 acts causally upstream of or within embryonic viscerocranium morphogenesis [mutant phenotype: PMID 27880803]
- dcaf7 has protein binding [physical interaction: PMID 27307198]
Other statements:
- dcaf7 (located in nucleus) [direct assay: PMID 16759393]